Compound: 5-Methyl-3-isoxazolyl sulfate
KEGG compound C11105

Properties
  Formula: C4H5NO5S
  Exact mass: 178.9888
  Mol weight: 179.1512

Cross-references
  PubChem: 13287
  ChEBI: 2131
  NIKKAJI: J2.788.914J
